Organism: Escherichia coli K-12 MG1655
Source: RegulonDB 14.5
Regulator type: transcription factor
Targets: 51 genes (18 activated, 18 repressed, 15 both)
Site symmetry: inverted-repeat
Sequences: binding site in capitals, flanks in lower case

Regulated transcription units and genes:
- ydeP (promoter ydePp, sigma70): ydeP, putative oxidoreductase YdeP
    repressor when phosphorylated; strong evidence (binding of purified proteins; gene expression analysis). PMID 26010043
- hyaABCDEF (promoter hyaAp2, sigma38): hyaA, hydrogenase 1 small subunit; hyaB, hydrogenase 1 large subunit; hyaC, hydrogenase 1 cytochrome b subunit; hyaD, putative hydrogenase 1 maturation protease HyaD; hyaE, putative HyaA chaperone; hyaF, protein HyaF
    repressor when phosphorylated, site gtgcaaaagtTTCACTACGCTTTATTaacaatactt at -10.0 from the transcription start; weak evidence (a person inferred or reviewed a computer inference of sequence function based on similarity to a consensus sequence.; gene expression analysis). PMID 10537212
    repressor when phosphorylated, site acgctttattAACAATACTTTCTGGCgacgtgcgcc at 7.0 from the transcription start; weak evidence (a person inferred or reviewed a computer inference of sequence function based on similarity to a consensus sequence.; gene expression analysis). PMID 10537212
- nirBDC-cysG (promoter nirBp, sigma70): nirB, nitrite reductase (NADH) large subunit; nirD, nitrite reductase (NADH) small subunit; nirC, nitrite transporter NirC; cysG, siroheme synthase
    activator when phosphorylated, site tacaaatcagCAATATACCCATTAAGgagtatataa at -74.0 from the transcription start; confirmed evidence (binding of purified proteins; binding of cellular extracts; site mutation; gene expression analysis). PMID 11004182, 15225315, 9302020, 8437517
    activator when phosphorylated, site gcaatataccCATTAAGGAGTATATAaaggtgaatt at -65.0 from the transcription start; confirmed evidence (binding of purified proteins; binding of cellular extracts; site mutation; gene expression analysis). PMID 11004182, 15225315, 9302020, 8437517
- napFDAGHBC-ccmABCDEFGH (promoter napFp1, sigma70): napF, ferredoxin-type protein; napD, NapA signal peptide-binding chaperone NapD; napA, periplasmic nitrate reductase subunit NapA; napG, ferredoxin-type protein NapG; napH, ferredoxin-type protein NapH; napB, periplasmic nitrate reductase cytochrome c550 protein; napC, menaquinol—cytochrome c reductase NapC; ccmA, cytochrome c maturation protein A; ccmB, cytochrome c maturation protein B; ccmC, cytochrome c maturation protein C; ccmD, cytochrome c maturation protein D; ccmE, periplasmic heme chaperone; ccmF, holocytochrome c synthase CcmF component; ccmG, thiol:disulfide oxidoreductase CcmG; ccmH, holocytochrome c synthase CcmH component
    activator when phosphorylated, site ggttttacccCGATCGGGGTATGCATctttgacaca at -40.0 from the transcription start; strong evidence (a person inferred or reviewed a computer inference of sequence function based on similarity to a consensus sequence.; site mutation; gene expression analysis). PMID 13129959, 9696769
    activator when phosphorylated, site cctgctacagGTTTTACCCCGATCGGggtatgcatc at -49.0 from the transcription start; strong evidence (a person inferred or reviewed a computer inference of sequence function based on similarity to a consensus sequence.; site mutation; gene expression analysis). PMID 13129959, 9696769
- napFDAGHBC-ccmABCDEFGH (promoter napFp2, sigma70): napF, ferredoxin-type protein; napD, NapA signal peptide-binding chaperone NapD; napA, periplasmic nitrate reductase subunit NapA; napG, ferredoxin-type protein NapG; napH, ferredoxin-type protein NapH; napB, periplasmic nitrate reductase cytochrome c550 protein; napC, menaquinol—cytochrome c reductase NapC; ccmA, cytochrome c maturation protein A; ccmB, cytochrome c maturation protein B; ccmC, cytochrome c maturation protein C; ccmD, cytochrome c maturation protein D; ccmE, periplasmic heme chaperone; ccmF, holocytochrome c synthase CcmF component; ccmG, thiol:disulfide oxidoreductase CcmG; ccmH, holocytochrome c synthase CcmH component
    repressor when phosphorylated, site ggttttacccCGATCGGGGTATGCATctttgacaca at -37.0 from the transcription start; strong evidence (a person inferred or reviewed a computer inference of sequence function based on similarity to a consensus sequence.; site mutation; gene expression analysis). PMID 13129959
    repressor when phosphorylated, site cctgctacagGTTTTACCCCGATCGGggtatgcatc at -46.0 from the transcription start; strong evidence (a person inferred or reviewed a computer inference of sequence function based on similarity to a consensus sequence.; site mutation; gene expression analysis). PMID 13129959
- hyaABCDEF (promoter hyaAp, sigma70): hyaA, hydrogenase 1 small subunit; hyaB, hydrogenase 1 large subunit; hyaC, hydrogenase 1 cytochrome b subunit; hyaD, putative hydrogenase 1 maturation protease HyaD; hyaE, putative HyaA chaperone; hyaF, protein HyaF
    repressor when phosphorylated, site acgctttattAACAATACTTTCTGGCgacgtgcgcc at 7.0 from the transcription start; weak evidence (a person inferred or reviewed a computer inference of sequence function based on similarity to a consensus sequence.; gene expression analysis). PMID 10537212
    repressor when phosphorylated, site gtgcaaaagtTTCACTACGCTTTATTaacaatactt at -10.0 from the transcription start; weak evidence (a person inferred or reviewed a computer inference of sequence function based on similarity to a consensus sequence.; gene expression analysis). PMID 10537212
- fdhF (promoter fdhFp, sigma54): fdhF, formate dehydrogenase H
    activator when phosphorylated; weak evidence (gene expression analysis). PMID 12923080
- fdnGHI (promoter fdnGp, sigma70): fdnG, formate dehydrogenase N subunit α; fdnH, formate dehydrogenase N subunit β; fdnI, formate dehydrogenase N subunit γ
    repressor when phosphorylated, site tttttctaccGCTATTGAGGTAGGTCaatttgcgaa at -100.0 from the transcription start; strong evidence (site mutation; gene expression analysis). PMID 12923080, 9302020
    repressor when phosphorylated, site agtggtgcgtTTTTCTACCGCTATTGaggtaggtca at -109.0 from the transcription start; strong evidence (site mutation; gene expression analysis). PMID 12923080, 9302020
- nrfABCDEFG (promoter nrfAp, sigma70): nrfA, cytochrome c552 nitrite reductase; nrfB, periplasmic nitrite reductase penta-heme c-type cytochrome; nrfC, putative menaquinol-cytochrome c reductase 4Fe-4S subunit; nrfD, putative menaquinol-cytochrome c reductase subunit NrfD; nrfE, putative cytochrome c-type biogenesis protein NrfE; nrfF, putative formate-dependent nitrite reductase complex subunit NrfF; nrfG, putative formate-dependent nitrite reductase complex subunit NrfG
    activator when phosphorylated, site gaggaagataCTGACTAACTCTAAAGtggtatttta at -79.0 from the transcription start; confirmed evidence (site mutation; binding of purified proteins; a person inferred or reviewed a computer inference of sequence function based on similarity to a consensus sequence.; gene expression analysis). PMID 11004182, 11929525, 15978080, 7854119, 8501030, 9302020
    activator when phosphorylated, site actgactaacTCTAAAGTGGTATTTTacatgcactt at -70.0 from the transcription start; confirmed evidence (site mutation; binding of purified proteins; a person inferred or reviewed a computer inference of sequence function based on similarity to a consensus sequence.; gene expression analysis). PMID 11004182, 11929525, 15978080, 7854119, 8501030, 9302020
- hcp-hcr-poxB (promoter hcpp1): hcp, protein S-nitrosylase; hcr, NADH oxidoreductase; poxB, pyruvate oxidase
    activator when phosphorylated, site cgtaatacctCTCTGGCGGTAGATCCctgccgccaa at -100.0 from the transcription start; weak evidence (a person inferred or reviewed a computer inference of sequence function based on similarity to a consensus sequence.; gene expression analysis). PMID 15667305
    activator when phosphorylated, site ttttctctgcGTAATACCTCTCTGGCggtagatccc at -109.0 from the transcription start; weak evidence (a person inferred or reviewed a computer inference of sequence function based on similarity to a consensus sequence.; gene expression analysis). PMID 15667305
- norVW (promoter norVp, sigma54): norV, anaerobic nitric oxide reductase flavorubredoxin; norW, NADH:flavorubredoxin reductase
    repressor when phosphorylated, site tttgactactCATTAATGGGCATAATtttatttata at -69.0 from the transcription start; weak evidence (a person inferred or reviewed a computer inference of sequence function based on similarity to a consensus sequence.; gene expression analysis). PMID 12586421
    repressor when phosphorylated, site gatagtcattTTGACTACTCATTAATgggcataatt at -78.0 from the transcription start; weak evidence (a person inferred or reviewed a computer inference of sequence function based on similarity to a consensus sequence.; gene expression analysis). PMID 12586421
- yeaR-yoaG (promoter yeaRp, sigma70): yeaR, DUF1971 domain-containing protein YeaR; yoaG, DUF1869 domain-containing protein YoaG
    activator when phosphorylated, site atggtgctaaAAAGTAACCAATAAATggtatttaaa at -48.0 from the transcription start; weak evidence (automated inference based on similarity to consensus sequences; gene expression analysis). PMID 17720788
    activator when phosphorylated, site aaaagtaaccAATAAATGGTATTTAAaatgcaaatt at -39.0 from the transcription start; weak evidence (automated inference based on similarity to consensus sequences; gene expression analysis). PMID 17720788
- ytfE (promoter ytfEp): ytfE, [Fe-S] cluster repair protein YtfE
    activator when phosphorylated, site gttaaataagCCTCTGCTACGTAAGGgttatagctt at -50.0 from the transcription start; weak evidence (automated inference based on similarity to consensus sequences). PMID 16261196
    activator when phosphorylated, site gcctctgctaCGTAAGGGTTATAGCTtttgccttaa at -41.0 from the transcription start; weak evidence (automated inference based on similarity to consensus sequences). PMID 16261196
- ydhYVWXUT (promoter ydhYp, sigma38): ydhY, putative 4Fe-4S ferredoxin-like protein YdhY; ydhV, putative oxidoreductase YdhV; ydhW, uncharacterized protein YdhW; ydhX, putative 4Fe-4S ferredoxin-like protein YdhX; ydhU, putative cytochrome YdhU; ydhT, uncharacterized protein YdhT
    repressor when phosphorylated, site ttttttctccTAACCATaaaggattag at 6.0 from the transcription start; confirmed evidence (a person inferred or reviewed a computer inference of sequence function based on similarity to a consensus sequence.; binding of purified proteins; site mutation; gene expression analysis). PMID 18227264
    repressor when phosphorylated, site ctaaccataaAGGATTAgtttatcggc at 15.0 from the transcription start; confirmed evidence (a person inferred or reviewed a computer inference of sequence function based on similarity to a consensus sequence.; binding of purified proteins; site mutation; gene expression analysis). PMID 18227264

Regulon: NarP regulon
NarP, "nitrate/nitrite response regulator NarP," is a transcriptional dual regulator of many anaerobic electron transport and fermentation-related genes in the response to the availability of high concentrations of nitrate or nitrite . A microarray analysis suggests that NarP activates 14 operons and represses 37 operons . The response regulator NarP belongs to the LuxR/UhpA family and is part of the two-component system NarQ-NarP. There is intensive cross-regulation with the paralogous two-component system NarX-NarL . Each of the sensors, NarQ and NarX, phosphorylates both NarP and NarL, leading to the activation of both proteins. In the absence of nitrate and nitrite, NarX and NarQ stimulate the dephosphorylation of NarL-P and NarP-P . This reaction is specific, that is, NarP-P is only dephosphorylated by NarQ.
Encoded by: narP
Also called: NarP; nitrate/nitrite response regulator NarP
Active forms: DNA-binding transcriptional dual regulator NarP-phosphorylated
